cadaverine:H+ symporter / lysine:cadaverine antiporter (Probable cadaverine/lysine antiporter, cadB, UniProt P0AAE8)

Organism: Escherichia coli K-12

Function:
Probable cadaverine/lysine antiporter or part of it.

Transport:
L-Lysine: Periplasmic Space => Cytosol; transporter in Inner Membrane
Cadaverine: Cytosol <= Periplasmic Space; L-Lysine: Cytosol => Periplasmic Space; transporter in Inner Membrane
Cadaverine: Extracellular Space => Periplasmic Space; transporter in Outer Membrane
L-Lysine: Extracellular Space => Periplasmic Space; transporter in Outer Membrane
Cadaverine: Periplasmic Space => Extracellular Space; transporter in Outer Membrane